MNXR130866: carboxylesterase

Reaction: H(+) + butan-1-ol + 4-aminobenzoate = butamben + H2O
Mass and charge balanced.
Compounds:
- H(+) (MNXM1; mnx:PROTON), H, charge 1, SMILES [H+]
- butan-1-ol (MNXM3230; chebi:28885), C4H10O, charge 0, SMILES CCCCO
- 4-aminobenzoate (MNXM421; chebi:17836), C7H6NO2, charge -1, SMILES NC1=CC=C(C(=O)[O-])C=C1
- butamben (MNXM44959; chebi:3231), C11H15NO2, charge 0, SMILES CCCCOC(=O)C1=CC=C(N)C=C1
- H2O (WATER; mnx:WATER), H2O, charge 0, SMILES [H]O[H]
EC numbers: 3.1.1.1 (carboxylesterase)

The same reaction in each source database:
- SABIO-RK 11866: H2O + Butyl 4-aminobenzoate = 4-Aminobenzoate + Butanol
